MNXR173642: 3-hydroxyethylbacteriochlorophyllide-a:ferredoxin oxidoreductase

Reaction: 3-(1-hydroxyethyl)chlorophyllide a (MNXM1108427) + a reduced ferredoxin [iron-sulfur] cluster (MNXM169) = an oxidized ferredoxin [iron-sulfur] cluster (MNXM178) + 3-Hydroxyethylbacteriochlorophyllide a (MNXM740451)
Not balanced or not checked.
Compounds:
- 3-(1-hydroxyethyl)chlorophyllide a (MNXM1108427; chebi:81545), C35H36MgN4O6, charge 0, SMILES CCC1=C(C)C2=[N+]3C1=CC1=C(C)C4=C5C(=C6[C@@H](CCC(=O)O)[C@H](C)C7=[N+]6[Mg-2]3(N3C(=C7)C(C)=C(C(C)O)C3=C2)N15)[C@@H](C(=O)OC)C4=O
- a reduced ferredoxin [iron-sulfur] cluster (MNXM169; metacycM:Reduced-ferredoxins), Fe2S2*8, charge 1, SMILES [*][*][Fe+2]1([*][*])[S-2][Fe+3]([*][*])([*][*])[S-2]1
- an oxidized ferredoxin [iron-sulfur] cluster (MNXM178; metacycM:Oxidized-ferredoxins), Fe2S2*8, charge 2, SMILES [*][*][Fe+3]1([*][*])[S-2][Fe+3]([*][*])([*][*])[S-2]1
- 3-Hydroxyethylbacteriochlorophyllide a (MNXM740451; keggC:C18153), C35H38MgN4O6, charge 0, SMILES CCC1C2=N/C(=C\C3=C(C(C)O)C(C)=C4/C=C5\N=C(C6=C7C(=C(C)/C(=C/2)N7[Mg]N43)C(=O)[C@@H]6C(=O)OC)[C@@H](CCC(=O)O)[C@@H]5C)C1C

The same reaction in each source database:
- ModelSEED rxn15930 (3-hydroxyethylbacteriochlorophyllide-a:ferredoxin oxidoreductase; R09060): 2 H+ + Reducedferredoxin + 3-Hydroxyethylchlorophyllide a = Oxidizedferredoxin + 3-Hydroxyethylbacteriochlorophyllide a
